MNXR200280: reaction in the MetaNetX namespace

Reaction: (3S,4R,6E)-3-hydroxy-4-methyloct-6-enoate + polyketide synthase SimG + H(+) = (3S,4R,6E)-3-hydroxy-4-methyloct-6-enoyl-[polyketide synthase SimG] + H2O
Mass and charge balanced.
Compounds:
- (3S,4R,6E)-3-hydroxy-4-methyloct-6-enoate (MNXM1560011; metacycM:CPD-26319), C9H15O3, charge -1, SMILES C/C=C/C[C@@H](C)[C@@H](O)CC(=O)[O-]
- polyketide synthase SimG (MNXM1563125; metacycM:SimG-PKS), C14H25N3O8PS*2, charge -1, SMILES [*]N[C@@H](COP(=O)([O-])OCC(C)(C)[C@@H](O)C(=O)NCCC(=O)NCCS)C([*])=O
- H(+) (MNXM1; mnx:PROTON), H, charge 1, SMILES [H+]
- (3S,4R,6E)-3-hydroxy-4-methyloct-6-enoyl-[polyketide synthase SimG] (MNXM1563124; metacycM:SimG-Intermediate-I), C23H39N3O10PS*2, charge -1, SMILES [*]N[C@@H](COP(=O)([O-])OCC(C)(C)[C@@H](O)C(=O)NCCC(=O)NCCSC(=O)C[C@H](O)[C@H](C)C/C=C/C)C([*])=O
- H2O (WATER; mnx:WATER), H2O, charge 0, SMILES [H]O[H]

The same reaction in each source database:
- MetaCyc RXN-23778: (3S,4R,6E)-3-hydroxy-4-methyloct-6-enoyl-[polyketide synthase SimG] + H2O => polyketide synthase SimG + (3S,4R,6E)-3-hydroxy-4-methyloct-6-enoate + H+
